Organism: Homo sapiens

Regulation collected from pathway and interaction resources:
1. [this gene product] ([this gene product]) activates [this gene product] [DIP, HINT, HPRD, InnateDB, NetPath, SIGNOR, SPIKE; PMID 19020503, 7744001, 20489211, 24501689, 36930708, 37985757, 8940087, 9501088, 11251120, 10777583, 12040451, 12361954, 12386808, 7530500, 7538109, 7896787, 7963520, 8272872, 8978300, 9013873, 9406996, 9590694, 8511589]
2. PTPRE (Receptor-type tyrosine-protein phosphatase epsilon) inhibits [this gene product] [NCI-PID, Wang; PMID 10605021, 10859312, 11120832, 11251120, 11468294, 12829785, 15677447, 15722452, 16254248, 1662392, 16774741, 2261637, 2788034, 7537214, 7875298, 8083235, 8272872, 8272873, 8467812, 8511589, 9295319, 9590172, 9973404]
3. IL6 (Interleukin-6) activates [this gene product] [CellCall, CellTalkDB, DIP, DLRP, EMBRACE, Fantom5, Guide2Pharma, HINT, HPMR, HPRD, InnateDB, Lit-BM-17, NetPath, Ramilowski2015, SIGNOR, SPIKE, STRING, UniProt, Wang, Wojtowicz2020, connectomeDB2020, iTALK, scConnect; PMID 14557255, 3136546, 8293462, 11251120, 7744001, 1995637, 12829785, 18775332, 36930708, 8702737, 15895091, 2788034, 19715447, 17145710]
4. LIF (Leukemia inhibitory factor) activates [this gene product] [CellCall, CellTalkDB, DLRP, DOMINO, EMBRACE, Fantom5, Guide2Pharma, HINT, HPMR, HPRD, IntAct, KEGG, Lit-BM-17, REACH, Ramilowski2015, SIGNOR, SPIKE, STRING, Sparser, Wang, connectomeDB2020, iTALK, scConnect; PMID 971648712707269, 9716487, 16051226, 14527405, 36930708, 12707269, 127, 10811661, 16036214, 9143707, 17145710]
5. IL6R (Interleukin-6 receptor subunit alpha) activates [this gene product] [HINT, HPRD, InnateDB, NetPath, SIGNOR, SignaLink3, Wang; PMID 11238858, 12829785, 2788034, 36930708, 7744875, 9694899, 14656210, 8706672, 23663276, 23331499]
6. SOCS3 (Suppressor of cytokine signaling 3) inhibits [this gene product] [HINT, HPRD, NetPath, REACH, SIGNOR, SPIKE, Wang; PMID 10777583, 12403768, 24438103, 10946280, 24710148, 30591653, 34253862, 19620279, 23454976]
7. CNTF (Ciliary neurotrophic factor) activates [this gene product] [CellCall, CellTalkDB, DLRP, DOMINO, EMBRACE, Fantom5, Guide2Pharma, HINT, HPMR, HPRD, IntAct, Lit-BM-17, Ramilowski2015, SIGNOR, SPIKE, STRING, Wang, connectomeDB2020, iTALK, scConnect; PMID 12643274, 16051226, 18775332, 36930708, 10966616, 16, 9143707]
8. IL11 (Interleukin-11) activates [this gene product] [CellCall, CellTalkDB, DIP, DLRP, EMBRACE, Fantom5, Guide2Pharma, HINT, HPMR, InnateDB, Ramilowski2015, SIGNOR, Wang, connectomeDB2020, iTALK, scConnect; PMID 10948192, 8360477, 37985757, 9560294, 28232471, 9143707]
9. JAK1 (Tyrosine-protein kinase JAK1) acts on [this gene product] [BioGRID, DIP, HINT, HPRD, Li2012, NetPath, PhosphoPoint, PhosphoSite, Wang; PMID 11742534, 21220115, 9388212, 11468294, 10661409, 7896787]
10. LIFR (Leukemia inhibitory factor receptor) activates [this gene product] [BioGRID, HPRD, SIGNOR, SignaLink3, Wang; PMID 12047380, 8999038, 24710148, 16254248, 21071413, 23331499]
11. OSMR (Oncostatin-M-specific receptor subunit beta) activates [this gene product] [HPRD, SignaLink3, Wang; PMID 9188471, 10692570, 18988627, 21071413, 23331499, 8999038]
12. OSM (Oncostatin-M) activates [this gene product] [CellCall, CellTalkDB, DIP, DLRP, DOMINO, EMBRACE, Fantom5, Guide2Pharma, HINT, HPMR, HPRD, IntAct, Ramilowski2015, SIGNOR, SPIKE, STRING, UniProt, Wang, connectomeDB2020, iTALK, scConnect; PMID 10854424, 16051226, 8999038, 33961781, 9143707]
13. EBI3 (Interleukin-27 subunit beta) activates [this gene product] [Baccin2019, CellTalkDB, EMBRACE, Fantom5, Guide2Pharma, HINT, STRING, Wang, connectomeDB2020, iTALK; PMID 28280243, 22306691, 35579417, 36930708]
14. CLCF1 (Cardiotrophin-like cytokine factor 1) activates [this gene product] [CellTalkDB, EMBRACE, Fantom5, Guide2Pharma, HINT, HPMR, Ramilowski2015, SIGNOR, Wang, connectomeDB2020, iTALK; PMID 10966616, 36930708, 9143707]
15. CTF1 (Cardiotrophin-1) activates [this gene product] [CellCall, CellTalkDB, DLRP, EMBRACE, Fantom5, Guide2Pharma, HPRD, Ramilowski2015, SIGNOR, SignaLink3, Wang, connectomeDB2020, iTALK, scConnect; PMID 11834704, 9030543, 23331499]
16. JAK2 (Tyrosine-protein kinase JAK2) acts on [this gene product] [NetPath, PhosphoSite, SPIKE, Wang; PMID 10661409, 7896787, 8174677]
17. CAMK2A (Calcium/calmodulin-dependent protein kinase type II subunit alpha) acts on [this gene product] [PhosphoSite, phosphoELM; PMID 16036214, 10811661]
18. CD1B (T-cell surface glycoprotein CD1b) acts on [this gene product] [Cellinker, ICELLNET; PMID 32589946, 35922511]
19. ERBB2 (Receptor tyrosine-protein kinase erbB-2) acts on [this gene product] [HPRD, NetPath, PhosphoPoint, SPIKE, Wang; PMID 11821958, 9590694]
20. HCK (Tyrosine-protein kinase HCK) acts on [this gene product] [HPRD, NetPath, PhosphoPoint, SPIKE, Wang; PMID 11689697, 9406996]
21. IL27 (Interleukin-27 subunit alpha) activates [this gene product] [Guide2Pharma, HINT, Wang, scConnect; PMID 35579417, 36930708]
22. CDK9 (Cyclin-dependent kinase 9) acts on [this gene product] [HPRD, NetPath, PhosphoPoint, SPIKE, Wang; PMID 12386808]
23. ERBB3 (Receptor tyrosine-protein kinase erbB-3) acts on [this gene product] [HPRD, PhosphoPoint; PMID 11821958]
24. PPP2CA (Serine/threonine-protein phosphatase 2A catalytic subunit alpha isoform) acts on [this gene product] [DEPOD; PMID 15786731]
25. PPP2CB (Serine/threonine-protein phosphatase 2A catalytic subunit beta isoform) acts on [this gene product] [DEPOD; PMID 15786731]
26. PRKCD (Protein kinase C delta type) activates [this gene product] [HPRD, HPRD-phos, NetPath, PhosphoPoint, PhosphoSite, SIGNOR, Wang, iPTMnet, phosphoELM; PMID 12361954]
27. PTPN6 (Tyrosine-protein phosphatase non-receptor type 6) inhibits [this gene product] [HPRD, Wang; PMID 10800945]
28. SOCS1 (Suppressor of cytokine signaling 1) inhibits [this gene product] [REACH, Wang; PMID 34253862]
29. TYK2 (Non-receptor tyrosine-protein kinase TYK2) acts on [this gene product] [DIP, HPRD, PhosphoPoint, Wang; PMID 9388212]
30. Signalling regulators without a cited paper, each inhibits [this gene product]: CBL, CBLB, CBLC, SOCS2, SOCS4, SOCS5, SOCS7 [Wang]
31. Signalling regulators without a cited paper, each activates [this gene product]: CRLF1 [Guide2Pharma, scConnect]; DIAPH2 [KEGG]; EGFR, ZNF384 [Wang]
32. Signalling regulators without a cited paper, each acts on [this gene product]: MAP2K1 [PhosphoPoint]
33. STAT1 (Signal transducer and activator of transcription 1-alpha/beta) induces transcription of [this gene product] [ARACNe-GTEx, DoRothEA-A, ORegAnno, PAZAR, RegNetwork, TFactS, TRED, DoRothEA confidence A; PMID 9169475]
34. STAT3 (Signal transducer and activator of transcription 3) induces transcription of [this gene product] [ARACNe-GTEx, RegNetwork, TFactS, TRED, DoRothEA confidence A; PMID 9169475]
35. STAT5A (Signal transducer and activator of transcription 5A) induces transcription of [this gene product] [RegNetwork, TFactS, TRED, DoRothEA confidence A; PMID 9169475]
36. STAT5B (Signal transducer and activator of transcription 5B) induces transcription of [this gene product] [RegNetwork, TFactS, TRED, DoRothEA confidence A; PMID 9169475]
37. hsa-miR-142-5p targets the mRNA of [this gene product] [miRTarBase; PMID 32902370]
38. hsa-miR-548c-3p targets the mRNA of [this gene product] [miRTarBase; PMID 33114016]
39. Phosphorylation at Ser659 by [this gene product] [SIGNOR; PMID 8511589]
40. Phosphorylation at Ser661 by [this gene product] [SIGNOR; PMID 8511589]
41. Phosphorylation at Tyr683 by JAK1 [KEA; PMID 10661409]; JAK2 [KEA; PMID 10661409]
42. Phosphorylation at Ser780 by CAMK2A [KEA; PMID 16036214]
43. Dephosphorylation at Ser782 by PPP2CA [DEPOD; PMID 15786731]; PPP2CB [DEPOD; PMID 15786731]
44. Phosphorylation at Ser782 by CAMK2A [PhosphoSite]
45. Phosphorylation at Thr890 by PRKCD [HPRD, KEA, PhosphoSite, SIGNOR, phosphoELM; PMID 12361954]
46. Phosphorylation at Thr909 by PRKCD [HPRD, KEA, SIGNOR; PMID 12361954]
47. Binding partners, no direction known: AR [CancerCellMap, Cui2007, HPRD, NetPath, SPIKE, Wang; PMID 15129430, 10930412]; CNTFR [HINT, HPRD, Wang; PMID 12707266, 36930708, 11285233]; FES [NetPath, SPIKE, Wang; PMID 7538109]; IL11RA [HINT, InnateDB, Wang; PMID 10504396, 37985757, 8940087]; KCNIP3 [HuRI, IntAct; PMID 32296183]; LYN [NetPath, SPIKE, Wang; PMID 9406996]; PLAUR [HPRD, MPPI; PMID 9353320]; SGTB [HuRI, IntAct; PMID 29892012, 32296183]

Intercellular roles and location: adhesion, cell adhesion, cell surface, extracellular, intracellular, ligand, ligand regulator, plasma membrane, plasma membrane transmembrane, receptor, secreted, transmembrane, transmembrane predicted
SIGNOR pathways: IL6 Signaling; LIF in PDAC; Multiple sclerosis; SARS-CoV CYTOKINE STORM; iCAF signaling in PDAC
NetPath pathways: Androgen receptor (AR); Interleukin-11 (IL-11); Interleukin-6 (IL-6); Notch; Oncostatin-M (OSM)
SignaLink pathways: JAK/STAT

Target: IL6ST
Identifier: P40189
Protein name: Interleukin-6 receptor subunit beta